six6a, six6b and six7 ZDB-PUB-190216-4
GO-CAM causal activity model. Organism: Danio rerio.
Gene products: six6a, six6b, six7

Activities:
1. double-stranded DNA binding, enabled by six6b [direct assay: PMID 30765521]
   part of: gene expression [PMID 30765521]

2. double-stranded DNA binding, enabled by six7 [direct assay: PMID 30765521]
   part of: gene expression [PMID 30765521]

3. activity of six6a [genetic interaction: PMID 30765521]
   is causally upstream of or within gene expression [genetic interaction: PMID 30765521]
Other statements:
- gene expression
- molecular_function
- six6a